Reaction: O-(S-hexadecanoylpantetheine-4'-phosphoryl)-L-serine residue [side 1] = O-(S-hexadecanoylpantetheine-4'-phosphoryl)-L-serine residue [side 2]
Mass and charge balanced. Transport between compartments.
Compounds:
- O-(S-hexadecanoylpantetheine-4'-phosphoryl)-L-serine residue (MNXM728537; chebi:78483), C30H55N3O9PS*2, charge -1, SMILES [*]N[C@@H](COP(=O)([O-])OCC(C)(C)[C@@H](O)C(=O)NCCC(=O)NCCSC(=O)CCCCCCCCCCCCCCC)C([*])=O

The same reaction in each source database:
- ModelSEED: Palmitoyl-ACP [outside] = Palmitoyl-ACP [inside]

Names: fatty-acyl-ACP mitochondrial transport; FA160ACPtm; fatty-acyl-ACP transport

Source identifiers: ModelSEED rxn09760
MetaNetX MNXR136121
